superpathway of oleoresin turpentine biosynthesis

Organisms with evidence: Abies grandis, Arabidopsis thaliana, Ocimum basilicum, Mentha spicata, Picea abies, Solanum lycopersicum, Ips pini, Salvia stenophylla, Picea sitchensis, Artemisia annua, Zea mays, Zea luxurians, Cucumis sativus, Zea mays subsp. huehuetenangensis, Zingiber zerumbet, Oryza sativa
Source: MetaCyc
The source copy stores no step order; order and directions below are inferred from shared metabolites.

Reactions in order:
1. geranyl diphosphate => (4S)-limonene + diphosphate (EC 4.2.3.16; 4.2.3.16-RXN)
   enzyme: limonene synthase [Abies grandis], encoded by g-cam (Q948Z0), g-βphe (Q9M7D1), f-γhum (O64405), f-δsel1 (O64404), g-teo (Q9M7D0), g-pin2 (Q9M7C9)
   enzyme: limonene synthase, gene not recorded (protein (4S)-limonene synthase)
   enzyme: (-)-(4S)-limonene synthase [Abies grandis], encoded by g-lim1 (O22340)
   enzyme: limonene synthase [Arabidopsis thaliana], encoded by TPS10 (At2g24210)
   enzyme: (4S)-limonene synthase [Ocimum basilicum], encoded by FES (Q5SBP2)
   enzyme: limonene synthase [Mentha spicata], encoded by LC (Q40322)
   enzyme: limonene synthase [Picea abies], encoded by TPS-Lim (Q675L1), TPS-Car (Q84SM8)
   enzyme: (-)-(4S)-limonene synthase [Picea abies], encoded by TPS-Pin (Q675L3)
   enzyme: (-)-(4S)-limonene synthase [Arabidopsis thaliana], encoded by TPS-Cin
2. geranyl diphosphate => (-)-β-pinene + diphosphate (EC 4.2.3.120; RXN-5107)
   enzyme: β-pinene synthase [Abies grandis], encoded by g-teo (Q9M7D0), g-pin2 (Q9M7C9), g-βphe (Q9M7D1)
   enzyme: (-)-β-pinene synthase [Picea abies], encoded by TPS-Pin (Q675L3)
   enzyme: (-)-β-pinene synthase [Abies grandis], encoded by g-pin1 (O24475), g-lim1 (O22340)
   enzyme: β-pinene synthase, gene not recorded (protein 1,8-cineole synthase)
   enzyme: β-pinene synthase [Picea abies], encoded by TPS-Lim (Q675L1)
   enzyme: (-)-beta-pinene synthase [Arabidopsis thaliana], encoded by TPS-Cin
3. geranyl diphosphate => (-)-α-pinene + diphosphate (EC 4.2.3.119; RXN-5106)
   enzyme: α-pinene synthase [Picea abies], encoded by TPS-Car (Q84SM8), TPS-Lim (Q675L1)
   enzyme: (-)-α-pinene synthase [Abies grandis], encoded by g-pin1 (O24475), g-lim1 (O22340)
   enzyme: (-)-α-pinene synthase [Ocimum basilicum], encoded by FES (Q5SBP2)
   enzyme: α-pinene synthase [Abies grandis], encoded by g-teo (Q9M7D0), g-βphe (Q9M7D1), g-cam (Q948Z0), g-pin2 (Q9M7C9)
   enzyme: (-)-α-pinene synthase [Picea abies], encoded by TPS-Pin (Q675L3)
   enzyme: α-pinene synthase, gene not recorded (protein 1,8-cineole synthase)
   enzyme: (-)-alpha-pinene synthase [Arabidopsis thaliana], encoded by TPS-Cin
4. geranyl diphosphate => β-myrcene + diphosphate (EC 4.2.3.15; RXN-5110)
   enzyme: myrcene synthase [Picea abies], encoded by TPS-Myr (Q675K9), TPS-Lim (Q675L1), TPS-Car (Q84SM8)
   enzyme: β-myrcene synthase [Picea abies], encoded by TPS-Lin (Q675L2), TPS-Pin (Q675L3)
   enzyme: β-myrcene synthase [Solanum lycopersicum], encoded by MTS2 (Q1XBU4)
   enzyme: myrcene synthase [Abies grandis], encoded by g-myr (O24474), f-δsel1 (O64404), f-γhum (O64405)
   enzyme: myrcene synthase [Arabidopsis thaliana], encoded by TPS10 (At2g24210), TPS-Cin
   enzyme: myrcene synthase [Ips pini], encoded by GPPS (Q58GE8)
   enzyme: myrcene synthase, gene not recorded (protein 1,8-cineole synthase)
5. geranyl diphosphate => (-)-β-phellandrene + diphosphate (EC 4.2.3.52; RXN-5143)
   enzyme: β-phellandrene synthase [Solanum lycopersicum], encoded by MTS2 (Q1XBU4)
   enzyme: β-phellandrene synthase [Picea abies], encoded by TPS-Car (Q84SM8)
   enzyme: β-phellandrene synthase [Abies grandis], encoded by g-pin2 (Q9M7C9), g-βphe (Q9M7D1)
   enzyme: (-)-β-phellandrene synthase [Picea abies], encoded by TPS-Pin (Q675L3)
   enzyme: (-)-β-phellandrene synthase [Abies grandis], encoded by g-lim1 (O22340)
6. geranyl diphosphate => (+)-3-carene + diphosphate (EC 4.2.3.107; RXN-8565)
   enzyme: 3-carene synthase [Picea abies], encoded by TPS-Car (Q84SM8)
   enzyme: 3-carene synthase [Salvia stenophylla], encoded by cs (Q8L5J7)
   enzyme: (+)-3-carene synthase [Picea abies], encoded by TPS-Lin (Q675L2)
7. geranyl diphosphate => tricyclene + diphosphate (EC 4.2.3.105; RXN-5121)
   enzyme: tricyclene synthase [Arabidopsis thaliana], encoded by TPS10 (At2g24210)
8. geranyl diphosphate => (-)-camphene + diphosphate (EC 4.2.3.117; RXN-5142)
   enzyme: camphene synthase [Abies grandis], encoded by g-cam (Q948Z0)
9. (2E,6E)-farnesyl diphosphate => (+)-δ-selinene + diphosphate (EC 4.2.3.76; RXN-8566)
   enzyme: δ-selinene synthase [Abies grandis], encoded by f-δsel1 (O64404)
   enzyme: δ-selinene-like synthase [Picea sitchensis], encoded by dss (Q20HU6)
10. (2E,6E)-farnesyl diphosphate => (-)-β-caryophyllene + diphosphate (EC 4.2.3.57; RXN-8414)
   enzyme: beta-caryophyllene synthase [Artemisia annua], encoded by QHS1 (Q8SA63)
   enzyme: caryophyllene synthase [Solanum lycopersicum], encoded by CAHS (D5KXD2)
   enzyme: (E)-beta-caryophyllene synthase [Zea mays], encoded by tps23 (ZEAMMB73_Zm00001d024234), TPS23 (B2C4D4)
   enzyme: (E)-beta-caryophyllene synthase [Zea luxurians], encoded by tps23 (B2C4D5)
   enzyme: beta-caryophyllene synthase [Cucumis sativus], encoded by bcp (Q66PX8)
   enzyme: (E)-β-caryophyllene synthase [Arabidopsis thaliana], encoded by AT5G23960 (At5g23960); located in cytosol
   enzyme: (E)-β-caryophyllene synthase [Zingiber zerumbet], encoded by zss1 (B1B1U3)
   enzyme: (E)-β-caryophyllene synthase [Abies grandis], encoded by f-δsel1 (O64404)
   enzyme: (E)-β-caryophyllene synthase [Oryza sativa], encoded by OsTPS3 (Q6ZJL3)
11. (2E,6E)-farnesyl diphosphate => γ-humulene + diphosphate (EC 4.2.3.56; RXN-8541)
   enzyme: γ-humulene synthase [Abies grandis], encoded by f-γhum (O64405)
12. (2E,6E)-farnesyl diphosphate => longifolene + diphosphate (EC 4.2.3.58; RXN-8540)
   enzyme: longifolene synthase [Picea abies], encoded by TPS-Lon (Q675L0)
   enzyme: longifolene synthase [Abies grandis], encoded by f-γhum (O64405)
13. (2E,6E)-farnesyl diphosphate => α-longipinene + diphosphate (EC 4.2.3.80; RXN-8572)
   enzyme: α-longipinene synthase [Abies grandis], encoded by f-γhum (O64405)
   enzyme: α-longipinene synthase [Picea abies], encoded by TPS-Lon (Q675L0)
14. (2E,6E)-farnesyl diphosphate => (E)-α-bisabolene + diphosphate (EC 4.2.3.38; RXN-8550)
   enzyme: (E)-α-bisabolene synthase [Picea abies], encoded by TPS-Bis (Q675L6)
   enzyme: (E)-α-bisabolene synthase, gene not recorded
   enzyme: (E)-α-bisabolene synthase [Abies grandis], encoded by f-γhum (O64405)
   enzyme: (E)-alpha-bisabolene synthase [Abies grandis], encoded by f-Eαbis (f-Eαbis); located in cytosol

Genes (33): g-cam, g-βphe, g-lim1, TPS10, f-γhum, FES, f-δsel1, LC, g-teo, TPS-Lim, TPS-Pin, g-pin2, TPS-Car, TPS-Cin, g-pin1, TPS-Myr, TPS-Lin, MTS2, g-myr, GPPS, cs, dss, QHS1, CAHS, tps23, bcp, AT5G23960, TPS23, zss1, OsTPS3, TPS-Lon, TPS-Bis, f-Eαbis

Identifier: PWY-5424
Pathway class: Terpenoid Biosynthesis
Sub-pathways: oleoresin sesquiterpene volatiles biosynthesis; oleoresin monoterpene volatiles biosynthesis
Linked pathways: (2E,6E)-farnesyl diphosphate -> trans, trans-farnesyl diphosphate biosynthesis; geranyl diphosphate -> geranyl diphosphate biosynthesis
Expected taxonomic range: Coniferales
Expected taxonomic range: Pinidae
